cis-p-coumarate glucosyltransferase
Rhea reaction RHEA:13129

Enzyme classification: EC 2.4.1.209, cis-p-coumarate glucosyltransferase
Equation: cis-4-coumarate + UDP-alpha-D-glucose = 4'-O-beta-D-glucosyl-cis-4-coumarate + UDP + H(+)
Left side:
- cis-4-coumarate: CHEBI:58152; formula C9H7O3, charge -1; SMILES O=C([O-])/C=C\c1ccc(O)cc1
- UDP-alpha-D-glucose [UDP-α-D-glucose(2−)]: CHEBI:58885; formula C15H22N2O17P2, charge -2; SMILES O=c1ccn([C@@H]2O[C@H](COP(=O)([O-])OP(=O)([O-])O[C@H]3O[C@H](CO)[C@@H](O)[C@H](O)[C@H]3O)[C@@H](O)[C@H]2O)c(=O)[nH]1
Right side:
- 4'-O-beta-D-glucosyl-cis-4-coumarate [4'-O-β-D-glucosyl-cis-p-coumarate]: CHEBI:47892; formula C15H17O8, charge -1; SMILES O=C([O-])/C=C\c1ccc(O[C@@H]2O[C@H](CO)[C@@H](O)[C@H](O)[C@H]2O)cc1
- UDP [UDP(3−)]: CHEBI:58223; formula C9H11N2O12P2, charge -3; SMILES O=c1ccn([C@@H]2O[C@H](COP(=O)([O-])OP(=O)([O-])[O-])[C@@H](O)[C@H]2O)c(=O)[nH]1
- H(+) [hydron]: CHEBI:15378; formula H, charge 1; SMILES [H+]
Reaction SMILES (left to right): O=C([O-])/C=C\C1=CC=C(O)C=C1.O=C1C=CN([C@@H]2O[C@H](COP(=O)([O-])OP(=O)([O-])O[C@H]3O[C@H](CO)[C@@H](O)[C@H](O)[C@H]3O)[C@@H](O)[C@H]2O)C(=O)N1>>O=C([O-])/C=C\C1=CC=C(O[C@@H]2O[C@H](CO)[C@@H](O)[C@H](O)[C@H]2O)C=C1.O=C1C=CN([C@@H]2O[C@H](COP(=O)([O-])OP(=O)([O-])[O-])[C@@H](O)[C@H]2O)C(=O)N1.[H+]
Status: approved, chemically balanced.
Gene Ontology function: GO:0050644 cis-p-coumarate glucosyltransferase activity
Cross-references: MetaCyc 2.4.1.209-RXN; KEGG R05324
Comment: Published in: Rasmussen, S. and Rudolph, H. Isolation, purification and characterization of UDP-glucose:cis-p-coumaric acid-beta-D-glucosyltransferase from Sphagnum fallax. Phytochemistry 46 (1997) 449–453.
